MNXR198580: reaction in the MetaNetX namespace

Reaction: S-adenosyl-L-homocysteine (MNXM1102167) + N-methylwelwitindolinone C isothiocyanate (MNXM1364035) + H(+) (MNXM1) = S-adenosyl-L-methionine (MNXM1363767) + welwitindolinone C isothiocyanate (MNXM1364033)
Mass and charge balanced.
Compounds:
- S-adenosyl-L-homocysteine (MNXM1102167; chebi:57856), C14H20N6O5S, charge 0, SMILES NC1=NC=NC2=C1N=CN2[C@@H]1O[C@H](CSCC[C@H]([NH3+])C(=O)[O-])[C@@H](O)[C@H]1O
- N-methylwelwitindolinone C isothiocyanate (MNXM1364035; seedM:cpd35250), C22H21ClN2O2S, charge 0, SMILES C=C[C@]1(C)C(Cl)=C[C@@H]2C(=O)[C@]1(N=C=S)C1=CC=CC3=C1[C@H](C(=O)N3C)C2(C)C
- H(+) (MNXM1; mnx:PROTON), H, charge 1, SMILES [H+]
- S-adenosyl-L-methionine (MNXM1363767; chebi:59789), C15H23N6O5S, charge 1, SMILES C[S+](CC[C@H]([NH3+])C(=O)[O-])C[C@H]1O[C@@H](N2C=NC3=C2N=CN=C3N)[C@H](O)[C@@H]1O
- welwitindolinone C isothiocyanate (MNXM1364033; seedM:cpd35791), C21H19ClN2O2S, charge 0, SMILES C=C[C@]1(C)C(Cl)=C[C@@H]2C(=O)[C@]1(N=C=S)C1=CC=CC3=C1[C@H](C(=O)N3)C2(C)C
EC numbers: 2.1.1.M44

The same reaction in each source database:
- ModelSEED rxn44552: S-Adenosyl-L-methionine + welwitindolinone C isothiocyanate = S-Adenosyl-homocysteine + H+ + N-methylwelwitindolinone C isothiocyanate
